YNCQ0001W (SGD:S000007328)
GO-CAM causal activity model. Organism: Saccharomyces cerevisiae S288C.

Annotated activities:
- YNCQ0001W acts in mitochondrial translational elongation [PMID 9023104]
- YNCQ0001W has triplet codon-amino acid adaptor activity [PMID 9023104]
Other statements:
- YNCQ0001W (located in mitochondrion) [PMID 9023104]